References for The Putative Heme Handling Protein (HHP) Family (TC 9.B.14)
============================================================

Baert, B., C. Baysse, S. Matthijs, and P. Cornelis. (2008). Multiple phenotypic alterations caused by a c-type cytochrome maturation ccmC gene mutation in Pseudomonas aeruginosa. Microbiology 154: 127-138.
Baysse, C., S. Matthijs, M. Schobert, G. Layer, D. Jahn, and P. Cornelis. (2003). Co-ordination of iron acquisition, iron porphyrin chelation and iron-protoporphyrin export via the cytochrome c biogenesis protein CcmC in Pseudomonas fluorescens. Microbiology 149: 3543-3552.
Bhattacharya, S., J.D. Choudhury, R. Gachhui, and J. Mukherjee. (2017). A new collagenase enzyme of the marine sponge pathogen Pseudoalteromonas agarivorans NW4327 is uniquely linked with a TonB dependent receptor. Int J Biol Macromol. [Epub: Ahead of Print]
DiChiara, T., N. DiNunno, J. Clark, R.L. Bu, E.N. Cline, M.G. Rollins, Y. Gong, D.L. Brody, S.G. Sligar, P.T. Velasco, K.L. Viola, and W.L. Klein. (2017). Alzheimer''s Toxic Amyloid Beta Oligomers: Unwelcome Visitors to the Na/K ATPase alpha3 Docking Station. Yale J Biol Med 90: 45-61.
Frawley, E.R. and R.G. Kranz. (2009). CcsBA is a cytochrome c synthetase that also functions in heme transport. Proc. Natl. Acad. Sci. USA 106: 10201-10206.
Goldman, B.S., D.L. Beck, E.M. Monika, and R.G. Kranz. (1998). Transmembrane heme delivery systems. Proc. Natl. Acad. Sci USA 95: 5003-5008.
Hoel, C.M., L. Zhang, and S.G. Brohawn. (2022). Structure of the GOLD-domain seven-transmembrane helix protein family member TMEM87A. Elife 11:.
Inoue, K., B.W. Dreyfuss, K.L. Kindle, D.B. Stern, S. Merchant, and O.A. Sodeinde. (1997). Ccs1, a nuclear gene required for the post-translational assembly of chloroplast c-type cytochromes. J. Biol. Chem. 272: 31747-31754.
Kranz, R.G., C. Richard-Fogal, J.S. Taylor, and E.R. Frawley. (2009). Cytochrome c biogenesis: mechanisms for covalent modifications and trafficking of heme and for heme-iron redox control. Microbiol. Mol. Biol. Rev. 73: 510-28, Table of Contents.
Krumm, B.E. and R. Grisshammer. (2015). Peptide ligand recognition by G protein-coupled receptors. Front Pharmacol 6: 48.
Lee, J.H., E.M. Harvat, J.M. Stevens, S.J. Ferguson, and M.H. Saier, Jr. (2007). Evolutionary origins of members of a superfamily of integral membrane cytochrome c biogenesis proteins. Biochim. Biophys. Acta. 1768: 2164-2181.
Mendez, D.L., E.P. Lowder, D.E. Tillman, M.C. Sutherland, A.L. Collier, M.J. Rau, J.A.J. Fitzpatrick, and R.G. Kranz. (2022). Cryo-EM of CcsBA reveals the basis for cytochrome c biogenesis and heme transport. Nat Chem Biol 18: 101-108.
Page, M.D. and S.J. Ferguson. (1999). Mutational analysis of the Paracoccus denitrificans c-type cytochrome biosynthetic genes ccmABCDG: disruption of ccmC has distinct effects suggesting a role for CcmC independent of CcmAB. Microbiology 145: 3047-3057.
Page, M.D., Y. Sambongi, and S.J. Ferguson. (1998). Contrasting routes of c-type cytochrome assembly in mitochondria, chloroplasts and bacteria. Trends Biochem. Sci. 23: 103-108.
Pearce, D.A., M.D. Page, H.A.C. Norris, E.J. Tomlinson, and S.J. Ferguson. (1998). Identification of the contiguous Paracoccus denitrificans ccmF and ccmH genes: disruption of ccmF, encoding a putative transporter, results in formation of an unstable apocytochrome c and deficiency in siderophore production. Microbiology 144: 467-477.
Peleg, A., Y. Shifrin, O. Ilan, C. Nadler-Yona, S. Nov, S. Koby, K. Baruch, S. Altuvia, M. Elgrably-Weiss, C.M. Abe, S. Knutton, M.A. Saper, and I. Rosenshine. (2005). Identification of an Escherichia coli operon required for formation of the O-antigen capsule. J. Bacteriol. 187: 5259-5266.
Ren, Q. and L. Thony-Meyer. (2001). Physical interaction of CcmC with heme and the heme chaperone CcmE during cytochrome c maturation. J. Biol. Chem. 276: 32591-32596.
Richard-Fogal, C. and R.G. Kranz. (2010). The CcmC:heme:CcmE complex in heme trafficking and cytochrome c biosynthesis. J. Mol. Biol. 401: 350-362.
Schulz, H., E.C. Pellicioli, and L. Thöny-Meyer. (2000). New insights into the role of CcmC, CcmD and CcmE in the haem delivery pathway during cytochrome c maturation by a complete mutational analysis of the conserved tryptophan-rich motif of CcmC. Mol. Microbiol. 37: 1379-1388.
Schulz, H., R.A. Fabianek, E.C. Pellicioli, H. Hennecke, and L. Thöny-Meyer. (1999). Heme transfer to the heme chaperone CcmE during cytochrome c maturation requires the CcmC protein, which may function independently of the ABC-transporter CcmAB. Proc. Natl. Acad. Sci. USA 96: 6462-6467.
Simon, J. and L. Hederstedt. (2011). Composition and function of cytochrome c biogenesis System II. FEBS J. 278: 4179-4188.
Sutherland, M.C., N.L. Tran, D.E. Tillman, J.M. Jarodsky, J. Yuan, and R.G. Kranz. (2018). Structure-Function Analysis of the Bifunctional CcsBA Heme Exporter and Cytochrome Synthetase. MBio 9:.
Wacker, D., C. Wang, V. Katritch, G.W. Han, X.P. Huang, E. Vardy, J.D. McCorvy, Y. Jiang, M. Chu, F.Y. Siu, W. Liu, H.E. Xu, V. Cherezov, B.L. Roth, and R.C. Stevens. (2013). Structural features for functional selectivity at serotonin receptors. Science 340: 615-619.
Wang, C., Y. Jiang, J. Ma, H. Wu, D. Wacker, V. Katritch, G.W. Han, W. Liu, X.P. Huang, E. Vardy, J.D. McCorvy, X. Gao, X.E. Zhou, K. Melcher, C. Zhang, F. Bai, H. Yang, L. Yang, H. Jiang, B.L. Roth, V. Cherezov, R.C. Stevens, and H.E. Xu. (2013). Structural basis for molecular recognition at serotonin receptors. Science 340: 610-614.
Wang, P.P., X. Jiang, L. Zhu, D. Zhou, M. Hong, L. He, L. Chen, S. Yao, Y. Zhao, G. Chen, C. Wang, L. Cui, Y. Cao, and X. Zhu. (2022). A G-Protein-Coupled Receptor Modulates Gametogenesis via PKG-Mediated Signaling Cascade in Plasmodium berghei. Microbiol Spectr 10: e0015022.